A mathematical model

Component membrane
  values: Vm = -60 millivolt, cm = 5300 femtofarad
  d(Vm)/dtime = (-(Ik + Ica + Ikca + Ikatp)) / cm
Component Ik
  values: gK = 2700 picosiemens
  Ik = gK * n * (Vm - VK)
Component n
  values: n = 0, tau_n = 20 millisecond, vn = -16 millivolt, sn = 5 millivolt
  d(n)/dtime = (n_infinity - n) / tau_n
  n_infinity = 1 / (1 + exp((vn - Vm) / sn))
Component Ica
  values: gCa = 1000 picosiemens
  Ica = gCa * m_infinity * (Vm - VCa)
Component m
  values: v = -20 millivolt, sm = 12 millivolt
  m_infinity = 1 / (1 + exp((v - Vm) / sm))
Component Ikca
  values: gkCa = 300 picosiemens, kd = 0.5 micromolar
  Ikca = gkCa / (1 + (kd / c)^2) * (Vm - VK)
Component Ikatp
  values: gkATP_ = 16000 picosiemens
  Ikatp = gkATP_ * katpo * (Vm - VK)
  katpo = topo / bottomo
  topo = 0.08 * (1 + 2 * mgadp / 17) + 0.89 * (mgadp / 17)^2
  bottomo = (1 + mgadp / 17)^2 * (1 + adp3m / 26 + atp4m / 1)
  mgadp = 0.165 * adp
  adp3m = 0.135 * adp
  atp4m = 0.05 * atp
Component JGPDH
  values: kGPDH = 0.0005 micromolar millisecond
  JGPDH = kGPDH * sqrt(abs(FBP))
Component G6P
  values: G6P = 301 micromolar
  d(G6P)/dtime = JGK_ms - JPFK_ms
Component FBP
  values: FBP = 2.16 micromolar
  d(FBP)/dtime = JPFK_ms - 0.5 * JGPDH
Component F6P
  F6P = 0.3 * G6P
Component JPFK
  values: bottom1 = 1, weight1 = 1, topa1 = 0, k1 = 30 micromolar, k2 = 1 micromolar, k3 = 50000 micromolar, k4 = 1000 micromolar, VmaxPFK = 5 micromolar millisecond, f13 = 0.02, f43 = 20, f23 = 0.2, f42 = 20, f41 = 20, lambda = 0.06
  JPFK_ms = kappa * JPFK
  JPFK = (lambda * VmaxPFK * topa16 + VmaxPFK * topb) / bottom16
  weight2 = atp^2 / k4
  topa2 = topa1
  bottom2 = bottom1 + weight2
  weight3 = F6P^2 / k3
  topa3 = topa2 + weight3
  bottom3 = bottom2 + weight3
  weight4 = (F6P * atp)^2 / (f43 * k3 * k4)
  topa4 = topa3 + weight4
  bottom4 = bottom3 + weight4
  weight5 = FBP / k2
  topa5 = topa4
  bottom5 = bottom4 + weight5
  weight6 = FBP * atp^2 / (k2 * k4 * f42)
  topa6 = topa5
  bottom6 = bottom5 + weight6
  weight7 = FBP * F6P^2 / (k2 * k3 * f23)
  topa7 = topa6 + weight7
  bottom7 = bottom6 + weight7
  weight8 = FBP * F6P^2 * atp^2 / (k2 * k3 * k4 * f23 * f42 * f43)
  topa8 = topa7 + weight8
  bottom8 = bottom7 + weight8
  weight9 = AMP / k1
  topa9 = topa8
  bottom9 = bottom8 + weight9
  weight10 = AMP * atp^2 / (k1 * k4 * f41)
  topa10 = topa9
  bottom10 = bottom9 + weight10
  weight11 = AMP * F6P^2 / (k1 * k3 * f13)
  topa11 = topa10 + weight11
  bottom11 = bottom10 + weight11
  weight12 = AMP * F6P^2 * atp^2 / (k1 * k3 * k4 * f13 * f41 * f43)
  topa12 = topa11 + weight12
  bottom12 = bottom11 + weight12
  weight13 = AMP * FBP / (k1 * k2)
  topa13 = topa12
  bottom13 = bottom12 + weight13
  weight14 = AMP * FBP * atp^2 / (k1 * k2 * k4 * f42 * f41)
  topa14 = topa13
  bottom14 = bottom13 + weight14
  weight15 = AMP * FBP * F6P^2 / (k1 * k2 * k3 * f23 * f13)
  topa15 = topa14
  bottom15 = bottom14 + weight15
  topb = weight15
  weight16 = AMP * FBP * F6P^2 * atp^2 / (k1 * k2 * k3 * k4 * f23 * f13 * f42 * f41 * f43)
  topa16 = topa15 + weight16
  bottom16 = bottom15 + weight16
Component JPDH
  values: p1 = 400, p2 = 1, p3 = 0.01 micromolar, JGPDHbas = 0.0005 micromolar millisecond
  JPDH = p1 / (p2 + NADHm / NADm) * Cam / (p3 + Cam) * (JGPDH + JGPDHbas)
Component NADHm
  values: NADHm = 0.4 millimolar
  d(NADHm)/dtime = gamma * (JPDH - JO)
Component JO
  values: p4 = 0.6 micromolar millisecond, p5 = 0.1 millimolar, p6 = 177 millivolt, p7 = 5 millivolt
  JO = p4 * NADHm / (p5 + NADHm) / (1 + exp((delta_psi - p6) / p7))
Component NADm
  values: NADmtot = 10 millimolar
  NADm = NADmtot - NADHm
Component delta_psi
  values: delta_psi = 164 millivolt, Cmito = 1.8 micromolar millivolt
  d(delta_psi)/dtime = (JHres - (JHatp + JANT + JHleak + JNaCa + 2 * Juni)) / Cmito
Component JHres
  values: p8 = 7 micromolar millisecond, p9 = 0.1 millimolar, p10 = 177 millivolt, p11 = 5 millivolt
  JHres = p8 * NADHm / (p9 + NADHm) / (1 + exp((delta_psi - p10) / p11))
Component JF1F0
  values: p13 = 10 millimolar, p14 = 190 millivolt, p15 = 8.5 millivolt, p16 = 35 micromolar millisecond
  JF1F0 = p16 * p13 / (p13 + ATPm) / (1 + exp((p14 - delta_psi) / p15))
Component JHatp
  JHatp = 3 * JF1F0
Component JGK
  values: JGK = 0.4 micromolar second
  JGK_ms = kappa * JGK
Component JHleak
  values: p17 = 0.002 micromolar millisecond millivolt, p18 = -0.03 micromolar millisecond
  JHleak = p17 * delta_psi + p18
Component JANT
  values: p19 = 0.35 micromolar millisecond, p20 = 2, FRT = 0.0374101 per millivolt
  JANT = p19 * RATm / (RATm + p20) / exp((-0.5) * FRT * delta_psi)
Component RATm
  RATm = ATPm / ADPm
Component Juni
  values: p21 = 0.04 per micromolar millisecond millivolt, p22 = 1.1 second order rate constant
  Juni = (p21 * delta_psi - p22) * c^2
Component JNaCa
  values: p23 = 0.01 micromolar millisecond, p24 = 0.016 per millivolt
  JNaCa = p23 / c * Cam * exp(p24 * delta_psi)
Component Cam
  values: Cam = 0.2 micromolar, fmito = 0.01
  d(Cam)/dtime = (-fmito) * Jmito
Component Jmito
  Jmito = JNaCa - Juni
Component ADPm
  values: ADPm = 11.1 millimolar
  d(ADPm)/dtime = gamma * (JANT - JF1F0)
Component ATPm
  values: Amtot = 15 millimolar
  ATPm = Amtot - ADPm
Component adp
  values: adp = 1137 micromolar
  d(adp)/dtime = (-delta) * JANT + Jhyd
Component Jhyd
  values: khyd = 5e-05 second order rate constant, khydbas = 5e-05 first order rate constant
  Jhyd = (khyd * c + khydbas) * atp
Component atp
  values: atot = 2500 micromolar
  atp = atot - adp
Component c
  values: c = 0.17 micromolar, fcyt = 0.01
  d(c)/dtime = fcyt * (Jmem + Jer + delta * Jmito)
Component Jmem
  values: kPMCA = 0.1 first order rate constant, alpha = 4.5e-06 micromolar millisecond femtoampere, Cbas = 0.05 micromolar
  Jmem = -(alpha * Ica + kPMCA * (c - Cbas))
Component Jleak
  values: pleak = 0.0002 first order rate constant
  Jleak = pleak * (Caer - c)
Component JSERCA
  values: kSERCA = 0.4 first order rate constant
  JSERCA = kSERCA * c
Component Jer
  Jer = Jleak - JSERCA
Component Caer
  values: Caer = 345 micromolar, fer = 0.01, Vc_Ver = 31
  d(Caer)/dtime = (-fer) * Vc_Ver * Jer
Component model_parameters
  values: gamma = 0.001, kappa = 0.001, VK = -75 millivolt, VCa = 25 millivolt, AMP = 500 micromolar
  delta = 3.9 / 53.2

This is Interaction of glycolysis and mitochondrial respiration in metabolic oscillations of pancreatic islets (CellML model).

Publication: PMID 17172305

This CellML model has been coded by translating the authors original XPPAUT .ode file, which can be found at http://www.math.fsu.edu/~bertram/software/islet/BJ_07/mitophan.ode . The model runs in PCEnv and is able to produce the published results. The parameters have been chosen to recreate the bursting behaviour seen in figures 3 and 4 of the original paper.
ValidateCellML verifies this model as valid CellML, although unit inconsistencies are present.
Glucose metabolism plays a key signalling role in insulin-secreting pancreatic beta cells. In addition to generating ATP - the ubiquitous form of energy used to fuel many cellular processes - glucose metabolism in pancreatic beta cells is also the means by which blood glucose levels are monitored, ensuring an appropriate level of insulin secretion. ATP-sensitive potassium channels in the plasma membrane are activated by ADP and are inactivated by ATP, therefore a high ATP/ADP ratio results in a reduced number of open, ATP-sensitive, potassium channels. In turn, this results in membrane depolarisation and voltage-sensitive calcium channels open. The resulting influx of calcium ions into the cell cytosol induces insulin secretion, which in a healthy individual typically occurs in oscillatory waves. These can be fast with an oscillatory period of less than a minute, or slow with a duration of 2 to 7 minutes, or they can be a combination of fast and slow waves. This oscillatory pattern of insulin secretion appears to have a physiological function which is of particular interest since it is lost in patients with type II diabetes.
Although the definitive mechanisms underlying these insulin oscillations are unknown, in the paper described here, Richard Bertram et al. suggest that calcium feedback onto ATP production or consumption is responsible for the fast component of the insulin oscillations, while oscillations in the glycolytic pathway are responsible for the slow component. Furthermore, they build these phenomena into a mathematical model that combines a model of mitochondrial metabolism with models of glycolytic oscillations, plasma membrane electrical activity, and calcium handling in the cytosol and endoplasmic reticulum (summarised in the figure below).
The complete original paper reference is cited below:
Interaction of glycolysis and mitochondrial respiration in metabolic oscillations of pancreatic islets, Richard Bertram, Leslie S. Satin, Morten Gram Pedersen, Dan S. Luciani, and Arthur Sherman, 2007, Biophysical Journal , 92, 1544-1555. (Full text and PDF versions of the article are available to journal subscribers on the Biophysical Journal website.) PubMed ID: 17172305
The authors highlight that the original model code can be downloaded here.